Acetaminophen (part 12 of 20)
Mus musculus, Comparative Toxicogenomics Database, MeSH D000082

- PPARA affects the reaction [[Clofibrate co-treated with Acetaminophen] affects the expression of MYC mRNA] (PMID 17585979)
- Chlorogenic Acid inhibits the reaction [Acetaminophen results in increased expression of MYD88 protein] (PMID 26079055)
- PANX1 gene mutant form promotes the reaction [Acetaminophen results in increased expression of MYH9 mRNA] (PMID 29246445)
- [Clofibrate co-treated with Acetaminophen] affects the expression of MYL9 mRNA (PMID 17585979)
- PPARA affects the reaction [[Clofibrate co-treated with Acetaminophen] affects the expression of MYL9 mRNA] (PMID 17585979)
- PANX1 gene mutant form inhibits the reaction [Acetaminophen results in increased expression of MYO1C mRNA] (PMID 29246445)
- [Clofibrate co-treated with Acetaminophen] affects the expression of MYOM2 mRNA (PMID 17585979)
- PPARA affects the reaction [[Clofibrate co-treated with Acetaminophen] affects the expression of MYOM2 mRNA] (PMID 17585979)
- [Clofibrate co-treated with Acetaminophen] affects the expression of NAA60 mRNA (PMID 17585979)
- PPARA affects the reaction [[Clofibrate co-treated with Acetaminophen] affects the expression of NAA60 mRNA] (PMID 17585979)
- [Clofibrate co-treated with Acetaminophen] affects the expression of NAB1 mRNA (PMID 17585979)
- PPARA affects the reaction [[Clofibrate co-treated with Acetaminophen] affects the expression of NAB1 mRNA] (PMID 17585979)
- [Clofibrate co-treated with Acetaminophen] affects the expression of NAGA mRNA (PMID 17585979)
- PPARA affects the reaction [[Clofibrate co-treated with Acetaminophen] affects the expression of NAGA mRNA] (PMID 17585979)
- [Acetaminophen results in decreased expression of NAMPT protein] which results in decreased abundance of NAD (PMID 33949241)
- Niacinamide inhibits the reaction [Acetaminophen results in decreased expression of NAMPT protein] (PMID 33949241)
- Niacinamide inhibits the reaction [[Acetaminophen results in decreased expression of NAMPT protein] which results in decreased abundance of NAD] (PMID 33949241)
- [Clofibrate co-treated with Acetaminophen] affects the expression of NAPB mRNA (PMID 17585979)
- PPARA affects the reaction [[Clofibrate co-treated with Acetaminophen] affects the expression of NAPB mRNA] (PMID 17585979)
- [Clofibrate co-treated with Acetaminophen] affects the expression of NAT8F1 mRNA (PMID 17585979)
- PPARA affects the reaction [[Clofibrate co-treated with Acetaminophen] affects the expression of NAT8F1 mRNA] (PMID 17585979)
- [Clofibrate co-treated with Acetaminophen] affects the expression of NAT8F2 mRNA (PMID 17585979)
- PPARA affects the reaction [[Clofibrate co-treated with Acetaminophen] affects the expression of NAT8F2 mRNA] (PMID 17585979)
- [Clofibrate co-treated with Acetaminophen] affects the expression of NBR1 mRNA (PMID 17585979)
- PPARA affects the reaction [[Clofibrate co-treated with Acetaminophen] affects the expression of NBR1 mRNA] (PMID 17585979)
- [Clofibrate co-treated with Acetaminophen] affects the expression of NCF2 mRNA (PMID 17585979)
- PPARA affects the reaction [[Clofibrate co-treated with Acetaminophen] affects the expression of NCF2 mRNA] (PMID 17585979)
- [Clofibrate co-treated with Acetaminophen] affects the expression of NCKAP1 mRNA (PMID 17585979)
- PPARA affects the reaction [[Clofibrate co-treated with Acetaminophen] affects the expression of NCKAP1 mRNA] (PMID 17585979)
- [Clofibrate co-treated with Acetaminophen] affects the expression of NCOA1 mRNA (PMID 17585979)
- PPARA affects the reaction [[Clofibrate co-treated with Acetaminophen] affects the expression of NCOA1 mRNA] (PMID 17585979)
- [Clofibrate co-treated with Acetaminophen] affects the expression of NDP mRNA (PMID 17585979)
- PPARA affects the reaction [[Clofibrate co-treated with Acetaminophen] affects the expression of NDP mRNA] (PMID 17585979)
- [Clofibrate co-treated with Acetaminophen] affects the expression of NDRG1 mRNA (PMID 17585979)
- PPARA affects the reaction [[Clofibrate co-treated with Acetaminophen] affects the expression of NDRG1 mRNA] (PMID 17585979)
- [Clofibrate co-treated with Acetaminophen] affects the expression of NDUFA3 mRNA (PMID 17585979)
- PPARA affects the reaction [[Clofibrate co-treated with Acetaminophen] affects the expression of NDUFA3 mRNA] (PMID 17585979)
- [Clofibrate co-treated with Acetaminophen] affects the expression of NDUFA5 mRNA (PMID 17585979)
- PPARA affects the reaction [[Clofibrate co-treated with Acetaminophen] affects the expression of NDUFA5 mRNA] (PMID 17585979)
- [Clofibrate co-treated with Acetaminophen] affects the expression of NDUFA6 mRNA (PMID 17585979)
- PPARA affects the reaction [[Clofibrate co-treated with Acetaminophen] affects the expression of NDUFA6 mRNA] (PMID 17585979)
- [Clofibrate co-treated with Acetaminophen] affects the expression of NDUFAB1 mRNA (PMID 17585979)
- PPARA affects the reaction [[Clofibrate co-treated with Acetaminophen] affects the expression of NDUFAB1 mRNA] (PMID 17585979)
- [Clofibrate co-treated with Acetaminophen] affects the expression of NDUFB3 mRNA (PMID 17585979)
- PPARA affects the reaction [[Clofibrate co-treated with Acetaminophen] affects the expression of NDUFB3 mRNA] (PMID 17585979)
- [Clofibrate co-treated with Acetaminophen] affects the expression of NDUFS6 mRNA (PMID 17585979)
- PPARA affects the reaction [[Clofibrate co-treated with Acetaminophen] affects the expression of NDUFS6 mRNA] (PMID 17585979)
- [Clofibrate co-treated with Acetaminophen] affects the expression of NECTIN2 mRNA (PMID 17585979)
- PPARA affects the reaction [[Clofibrate co-treated with Acetaminophen] affects the expression of NECTIN2 mRNA] (PMID 17585979)
- [Clofibrate co-treated with Acetaminophen] affects the expression of NET1 mRNA (PMID 17585979)
- PPARA affects the reaction [[Clofibrate co-treated with Acetaminophen] affects the expression of NET1 mRNA] (PMID 17585979)
- [Clofibrate co-treated with Acetaminophen] affects the expression of NFATC2 mRNA (PMID 17585979)
- PPARA affects the reaction [[Clofibrate co-treated with Acetaminophen] affects the expression of NFATC2 mRNA] (PMID 17585979)
- [Acetaminophen co-treated with amlexanox] results in increased expression of NFE2L2 protein (PMID 31697998)
- Acetaminophen promotes the reaction [SHP gene mutant form results in increased expression of NFE2L2 mRNA] (PMID 37792503)
- Acetaminophen results in increased activity of and results in increased localization of NFE2L2 protein (PMID 15122755)
- amlexanox inhibits the reaction [Acetaminophen results in decreased expression of NFE2L2 protein] (PMID 31697998)
- Betaine inhibits the reaction [Acetaminophen results in increased expression of NFE2L2 mRNA] (PMID 32081044)
- Betaine inhibits the reaction [Acetaminophen results in increased expression of NFE2L2 protein] (PMID 32081044)
- [Chlorogenic Acid co-treated with Acetaminophen] affects the localization of and results in increased activity of NFE2L2 protein (PMID 29136249)
- coenzyme Q10 promotes the reaction [Acetaminophen results in increased expression of NFE2L2 mRNA] (PMID 33271250)
- [Curcumin co-treated with Acetaminophen] results in increased expression of NFE2L2 mRNA (PMID 35243748)
- [Curcumin co-treated with Acetaminophen] results in increased expression of NFE2L2 protein (PMID 35243748)
- dorsomorphin inhibits the reaction [amlexanox inhibits the reaction [Acetaminophen results in decreased expression of NFE2L2 protein]] (PMID 31697998)
- naringin promotes the reaction [Acetaminophen results in increased expression of NFE2L2 protein] (PMID 35166444, 35179299)
- NFE2L2 gene mutant form inhibits the reaction [[tanshinone co-treated with Acetaminophen] results in increased expression of NFE2L2 mRNA] (PMID 35243748, 35243748)
- NFE2L2 gene mutant form inhibits the reaction [[tanshinone co-treated with Acetaminophen] results in increased expression of NFE2L2 protein] (PMID 35243748, 35243748)
- NFE2L2 gene mutant form results in increased susceptibility to Acetaminophen (PMID 17935745, 25499718, 29136249)
- [NFE2L2 protein affects the expression of UGT1A6 mRNA] which affects the susceptibility to Acetaminophen (PMID 11134556)
- NFE2L2 protein affects the glucuronidation of Acetaminophen (PMID 19246624)
- NFE2L2 protein affects the glutathionylation of Acetaminophen (PMID 19246624)
- NFE2L2 protein affects the reaction [[Acetaminophen co-treated with 1-(2-cyano-3,12-dioxooleana-1,9-dien-28-oyl) imidazole] results in increased expression of NQO1 mRNA] (PMID 19371629)
- NFE2L2 protein affects the reaction [Acetaminophen results in increased expression of NQO1 mRNA] (PMID 17935745, 19371629)
- NFE2L2 protein affects the reaction [Acetaminophen results in increased expression of NQO1 protein] (PMID 17935745)
- NFE2L2 protein affects the sulfation of Acetaminophen (PMID 19246624)
- NFE2L2 protein affects the susceptibility to Acetaminophen (PMID 19371629)
- NFE2L2 protein promotes the reaction [naringin inhibits the reaction [Acetaminophen results in decreased expression of SOD2 protein]] (PMID 35166444, 35179299)
- NFE2L2 protein promotes the reaction [naringin promotes the reaction [Acetaminophen results in increased expression of NFE2L2 protein]] (PMID 35179299)
- NFE2L2 protein results in decreased susceptibility to Acetaminophen (PMID 11134556, 11287661, 16293230)
- NFE2L2 results in decreased susceptibility to Acetaminophen (PMID 20404090, 23056183)
- [Niacinamide co-treated with Acetaminophen] affects the localization of NFE2L2 protein (PMID 33949241)
- Niacinamide inhibits the reaction [Acetaminophen results in decreased expression of NFE2L2 protein] (PMID 33949241)
- SHP gene mutant form promotes the reaction [Acetaminophen results in increased expression of NFE2L2 mRNA] (PMID 37792503)
- SHP gene mutant form promotes the reaction [Acetaminophen results in increased expression of NFE2L2 protein] (PMID 37792503)
- SIRT1 affects the reaction [Acetaminophen results in increased expression of NFE2L2 mRNA] (PMID 31077331)
- sodium boranocarbonate inhibits the reaction [Acetaminophen affects the localization of NFE2L2 protein] (PMID 30273691)
- sodium boranocarbonate inhibits the reaction [Acetaminophen results in decreased expression of NFE2L2 mRNA] (PMID 30273691)
- [tanshinone co-treated with Acetaminophen] results in increased expression of NFE2L2 mRNA (PMID 35243748)
- [tanshinone co-treated with Acetaminophen] results in increased expression of NFE2L2 protein (PMID 35243748)
- tanshinone promotes the reaction [Acetaminophen results in increased expression of NFE2L2 mRNA] (PMID 35243748)
- Acetaminophen affects the reaction [Lipopolysaccharides promotes the reaction [[RELA protein co-treated with NFKB1 protein] binds to TNF promoter]] (PMID 9281604)
- [Acetaminophen results in increased activity of NFKBIB protein] which affects the localization of and results in increased activity of NFKB1 protein (PMID 34726736)
- NFKB1 protein affects the susceptibility to Acetaminophen (PMID 16081117)
- sodium boranocarbonate inhibits the reaction [Acetaminophen results in increased expression of NFKB1 mRNA] (PMID 30273691)
- Acetaminophen results in increased expression of and results in decreased phosphorylation of NFKBIA protein (PMID 33021112)
- [Acetaminophen results in increased activity of NFKBIB protein] which affects the localization of and results in increased activity of RELA protein (PMID 34726736)
- NGF protein affects the reaction [Acetaminophen results in increased phosphorylation of and results in increased activity of NTRK1 protein] (PMID 23472850)
- NGF protein affects the susceptibility to Acetaminophen (PMID 23472850)
- PANX1 gene mutant form inhibits the reaction [Acetaminophen results in increased expression of NID1 mRNA] (PMID 29246445)
- (4-(((2-(3-fluoro-4-(trifluoromethyl)phenyl)-4-methyl-1,3-thiazol-5-yl)methyl)sulfanyl)-2-methylphenoxy)acetic acid inhibits the reaction [Acetaminophen results in increased expression of NLRP3 protein] (PMID 39617257)
- allicin inhibits the reaction [Acetaminophen results in increased expression of NLRP3 protein] (PMID 32040233)
- necrostatin-1 inhibits the reaction [Acetaminophen results in increased expression of NLRP3 protein] (PMID 33021112)
- PTGES2 protein promotes the reaction [Acetaminophen results in increased expression of NLRP3 protein] (PMID 31444509)
- SLC10A1 protein promotes the reaction [Acetaminophen results in increased expression of NLRP3 mRNA] (PMID 39947258)
- [Clofibrate co-treated with Acetaminophen] affects the expression of NMB mRNA (PMID 17585979)
- PPARA affects the reaction [[Clofibrate co-treated with Acetaminophen] affects the expression of NMB mRNA] (PMID 17585979)
- [Clofibrate co-treated with Acetaminophen] affects the expression of NNMT mRNA (PMID 17585979)
- PPARA affects the reaction [[Clofibrate co-treated with Acetaminophen] affects the expression of NNMT mRNA] (PMID 17585979)
- [Clofibrate co-treated with Acetaminophen] affects the expression of NOCT mRNA (PMID 17585979)
- PPARA affects the reaction [[Clofibrate co-treated with Acetaminophen] affects the expression of NOCT mRNA] (PMID 17585979)
- (4-(((2-(3-fluoro-4-(trifluoromethyl)phenyl)-4-methyl-1,3-thiazol-5-yl)methyl)sulfanyl)-2-methylphenoxy)acetic acid inhibits the reaction [Acetaminophen results in increased expression of NOS2 mRNA] (PMID 39617257)
- 6-methyl-2-(phenylethynyl)pyridine inhibits the reaction [Acetaminophen results in increased activity of NOS2 protein] (PMID 12547406)
- 6-methyl-2-(phenylethynyl)pyridine inhibits the reaction [Acetaminophen results in increased expression of NOS2 protein] (PMID 12547406)
- Acetaminophen inhibits the reaction [TNF protein results in increased expression of NOS2 mRNA] (PMID 12774022)
- Acetaminophen inhibits the reaction [TNF protein results in increased expression of NOS2 protein] (PMID 12774022)
- [Acetaminophen results in decreased expression of NOS2 protein] which results in decreased chemical synthesis of Nitric Oxide (PMID 10860828)
- carfilzomib inhibits the reaction [Acetaminophen results in increased expression of NOS2 mRNA] (PMID 27900802)
- manumycin inhibits the reaction [Acetaminophen results in increased expression of NOS2 mRNA] (PMID 19739265)
- manumycin inhibits the reaction [Acetaminophen results in increased expression of NOS2 protein] (PMID 19739265)
- Methionine inhibits the reaction [Acetaminophen results in increased expression of NOS2 mRNA] (PMID 19739265)
- Methionine inhibits the reaction [Acetaminophen results in increased expression of NOS2 protein] (PMID 19739265)
- NOS2 protein inhibits the reaction [Acetaminophen results in increased expression of TNF mRNA] (PMID 12392966)
- NOS2 protein results in increased susceptibility to Acetaminophen (PMID 11826401, 12392966, 14550746)
- pimagedine inhibits the reaction [NOS2 protein results in increased susceptibility to Acetaminophen] (PMID 14550746)
- pyrazolanthrone inhibits the reaction [Acetaminophen results in increased expression of NOS2 mRNA] (PMID 20423716)
- pyrazolanthrone inhibits the reaction [Acetaminophen results in increased expression of NOS2 protein] (PMID 20423716)
- S-ethyl glutathione inhibits the reaction [Acetaminophen inhibits the reaction [TNF protein results in increased expression of NOS2 mRNA]] (PMID 12774022)
- SIB 1757 inhibits the reaction [Acetaminophen results in increased activity of NOS2 protein] (PMID 12547406)
- SIB 1893 inhibits the reaction [Acetaminophen results in increased activity of NOS2 protein] (PMID 12547406)
- TNFRSF1A protein affects the reaction [pimagedine inhibits the reaction [NOS2 protein results in increased susceptibility to Acetaminophen]] (PMID 14550746)
- TNFRSF1A protein promotes the reaction [Acetaminophen results in increased expression of NOS2 mRNA] (PMID 14557383)
- TNFRSF1A protein results in decreased susceptibility to [Acetaminophen results in increased expression of NOS2 protein] (PMID 14550746)
- Semaxinib inhibits the reaction [Acetaminophen results in increased expression of NOS3 protein] (PMID 16565415)
- Rosiglitazone inhibits the reaction [Acetaminophen results in increased expression of NOX4 protein] (PMID 27866976)
- [Clofibrate co-treated with Acetaminophen] affects the expression of NPAS1 mRNA (PMID 17585979)
- PPARA affects the reaction [[Clofibrate co-treated with Acetaminophen] affects the expression of NPAS1 mRNA] (PMID 17585979)
- [Clofibrate co-treated with Acetaminophen] affects the expression of NPN2 mRNA (PMID 17585979)
- PPARA affects the reaction [[Clofibrate co-treated with Acetaminophen] affects the expression of NPN2 mRNA] (PMID 17585979)
- [Clofibrate co-treated with Acetaminophen] affects the expression of NPY mRNA (PMID 17585979)
- PPARA affects the reaction [[Clofibrate co-treated with Acetaminophen] affects the expression of NPY mRNA] (PMID 17585979)
- [Clofibrate co-treated with Acetaminophen] affects the expression of NPY5R mRNA (PMID 17585979)
- PPARA affects the reaction [[Clofibrate co-treated with Acetaminophen] affects the expression of NPY5R mRNA] (PMID 17585979)
- (4-(((2-(3-fluoro-4-(trifluoromethyl)phenyl)-4-methyl-1,3-thiazol-5-yl)methyl)sulfanyl)-2-methylphenoxy)acetic acid inhibits the reaction [Acetaminophen results in increased expression of NQO1 protein] (PMID 39617257)
- Acetaminophen promotes the reaction [1-(2-cyano-3,12-dioxooleana-1,9-dien-28-oyl) imidazole results in increased expression of NQO1 mRNA] (PMID 19371629)
- Acetaminophen promotes the reaction [SHP gene mutant form results in increased expression of NQO1 mRNA] (PMID 37792503)
- Acetaminophen promotes the reaction [Tobacco Smoke Pollution results in increased expression of NQO1 mRNA] (PMID 26452297)
- andrographolide promotes the reaction [Acetaminophen results in increased expression of NQO1 mRNA] (PMID 29355602)
- dorsomorphin inhibits the reaction [[Acetaminophen co-treated with amlexanox] affects the expression of NQO1 mRNA] (PMID 31697998)
- NQO1 gene mutant form results in increased susceptibility to Acetaminophen (PMID 25224400)
- O(2)-vinyl-1-(pyrrolidin-1-yl)diazen-1-ium-1,2-diolate inhibits the reaction [Acetaminophen results in increased expression of NQO1 mRNA] (PMID 12540782)
- PANX1 gene mutant form inhibits the reaction [Acetaminophen results in increased expression of NQO1 mRNA] (PMID 29246445)
- SHP gene mutant form promotes the reaction [Acetaminophen results in increased expression of NQO1 mRNA] (PMID 37792503)
- SHP gene mutant form promotes the reaction [Acetaminophen results in increased expression of NQO1 protein] (PMID 37792503)
- [sodium boranocarbonate co-treated with Acetaminophen] results in increased expression of NQO1 mRNA (PMID 30273691)
- [sulforaphane co-treated with Acetaminophen] results in increased expression of NQO1 mRNA (PMID 37598316)
- Tobacco Smoke Pollution promotes the reaction [Acetaminophen results in increased expression of NQO1 mRNA] (PMID 26452297)
- [Clofibrate co-treated with Acetaminophen] affects the expression of NR0B2 mRNA (PMID 17585979)
- NR0B2 protein affects the susceptibility to Acetaminophen (PMID 29943110)
- PPARA affects the reaction [[Clofibrate co-treated with Acetaminophen] affects the expression of NR0B2 mRNA] (PMID 17585979)
- [Clofibrate co-treated with Acetaminophen] affects the expression of NR1D1 mRNA (PMID 17585979)
- PPARA affects the reaction [[Clofibrate co-treated with Acetaminophen] affects the expression of NR1D1 mRNA] (PMID 17585979)
- [Clofibrate co-treated with Acetaminophen] affects the expression of NR1D2 mRNA (PMID 17585979)
- PPARA affects the reaction [[Clofibrate co-treated with Acetaminophen] affects the expression of NR1D2 mRNA] (PMID 17585979)
- [Clofibrate co-treated with Acetaminophen] affects the expression of NR1H4 mRNA (PMID 17585979)
- NR1H4 gene mutant form results in increased susceptibility to Acetaminophen (PMID 33662127)
- PPARA affects the reaction [[Clofibrate co-treated with Acetaminophen] affects the expression of NR1H4 mRNA] (PMID 17585979)
- NR1I2 gene mutant form results in decreased uptake of Acetaminophen (PMID 16141365)
- NR1I2 protein affects the susceptibility to Acetaminophen (PMID 17521389)
- NR1I2 protein results in increased susceptibility to Acetaminophen (PMID 16141365)
- SLC10A1 protein promotes the reaction [Acetaminophen results in decreased expression of NR1I2 mRNA] (PMID 39947258)
- androstan-3-ol inhibits the reaction [NR1I3 protein results in increased susceptibility to Acetaminophen] (PMID 12376703)
- NR1I3 protein affects the susceptibility to Acetaminophen (PMID 17521389)
- NR1I3 protein results in increased susceptibility to Acetaminophen (PMID 12376703)
- SLC10A1 protein promotes the reaction [Acetaminophen results in decreased expression of NR1I3 mRNA] (PMID 39947258)
- SLC10A1 protein promotes the reaction [Acetaminophen results in decreased expression of NR1I4 mRNA] (PMID 39947258)
- YAP1 gene mutant form promotes the reaction [Acetaminophen results in increased expression of NR5A2 mRNA] (PMID 34546377)
- [Clofibrate co-treated with Acetaminophen] affects the expression of NRBP2 mRNA (PMID 17585979)
- PPARA affects the reaction [[Clofibrate co-treated with Acetaminophen] affects the expression of NRBP2 mRNA] (PMID 17585979)
- PANX1 gene mutant form inhibits the reaction [Acetaminophen results in increased expression of NRG4 mRNA] (PMID 29246445)
- PANX1 gene mutant form inhibits the reaction [Acetaminophen results in increased expression of NRN1 mRNA] (PMID 29246445)
- [Clofibrate co-treated with Acetaminophen] affects the expression of NRP1 mRNA (PMID 17585979)
- PPARA affects the reaction [[Clofibrate co-treated with Acetaminophen] affects the expression of NRP1 mRNA] (PMID 17585979)
- [Clofibrate co-treated with Acetaminophen] affects the expression of NRTN mRNA (PMID 17585979)
- PPARA affects the reaction [[Clofibrate co-treated with Acetaminophen] affects the expression of NRTN mRNA] (PMID 17585979)
- PANX1 gene mutant form inhibits the reaction [Acetaminophen results in increased expression of NSDHL mRNA] (PMID 29246445)
- [Clofibrate co-treated with Acetaminophen] affects the expression of NT5DC2 mRNA (PMID 17585979)
- PPARA affects the reaction [[Clofibrate co-treated with Acetaminophen] affects the expression of NT5DC2 mRNA] (PMID 17585979)
- Acetaminophen results in increased phosphorylation of and results in increased activity of NTRK1 protein (PMID 23472850)
- Acetylcysteine inhibits the reaction [Acetaminophen results in increased phosphorylation of and results in increased activity of NTRK1 protein] (PMID 23472850)
- [Acetaminophen co-treated with (3R)-((2,3-dihydro-5-methyl-3-((4-morpholinyl)methyl)pyrrolo-(1,2,3-de)-1,4-benzoxazin-6-yl)(1-naphthalenyl))methanone] results in decreased expression of NTRK2 mRNA (PMID 30165669)
- PANX1 gene mutant form inhibits the reaction [Acetaminophen results in increased expression of NUCB2 mRNA] (PMID 29246445)
- [Clofibrate co-treated with Acetaminophen] affects the expression of NUDT1 mRNA (PMID 17585979)
- PPARA affects the reaction [[Clofibrate co-treated with Acetaminophen] affects the expression of NUDT1 mRNA] (PMID 17585979)
- YAP1 gene mutant form promotes the reaction [Acetaminophen results in increased expression of NUDT7 mRNA] (PMID 34546377)
- [Clofibrate co-treated with Acetaminophen] affects the expression of NUDT9 mRNA (PMID 17585979)
- PPARA affects the reaction [[Clofibrate co-treated with Acetaminophen] affects the expression of NUDT9 mRNA] (PMID 17585979)
- [Clofibrate co-treated with Acetaminophen] affects the expression of NUP88 mRNA (PMID 17585979)
- PPARA affects the reaction [[Clofibrate co-treated with Acetaminophen] affects the expression of NUP88 mRNA] (PMID 17585979)
- [Clofibrate co-treated with Acetaminophen] affects the expression of NXN mRNA (PMID 17585979)
- PPARA affects the reaction [[Clofibrate co-treated with Acetaminophen] affects the expression of NXN mRNA] (PMID 17585979)
- [Clofibrate co-treated with Acetaminophen] affects the expression of OAT mRNA (PMID 17585979)
- PANX1 gene mutant form promotes the reaction [Acetaminophen results in decreased expression of OAT mRNA] (PMID 29246445)
- PPARA affects the reaction [[Clofibrate co-treated with Acetaminophen] affects the expression of OAT mRNA] (PMID 17585979)
- YAP1 gene mutant form promotes the reaction [Acetaminophen results in increased expression of OAT mRNA] (PMID 34546377)
- [Clofibrate co-treated with Acetaminophen] affects the expression of OAZ3 mRNA (PMID 17585979)
- PPARA affects the reaction [[Clofibrate co-treated with Acetaminophen] affects the expression of OAZ3 mRNA] (PMID 17585979)
- [Clofibrate co-treated with Acetaminophen] affects the expression of OBOX3 mRNA (PMID 17585979)
- PPARA affects the reaction [[Clofibrate co-treated with Acetaminophen] affects the expression of OBOX3 mRNA] (PMID 17585979)
- [Clofibrate co-treated with Acetaminophen] affects the expression of OGFR mRNA (PMID 17585979)
- PPARA affects the reaction [[Clofibrate co-treated with Acetaminophen] affects the expression of OGFR mRNA] (PMID 17585979)
- O(2)-vinyl-1-(pyrrolidin-1-yl)diazen-1-ium-1,2-diolate inhibits the reaction [Acetaminophen results in increased expression of OGG1 mRNA] (PMID 12540782)
- OGT gene mutant form inhibits the reaction [Acetaminophen results in increased abundance of acetaminophen glucuronide] (PMID 29325178)
- OGT gene mutant form inhibits the reaction [Acetaminophen results in increased abundance of acetaminophen sulfate ester] (PMID 29325178)
- OGT gene mutant form results in decreased susceptibility to Acetaminophen (PMID 29325178)
- [Clofibrate co-treated with Acetaminophen] affects the expression of OLR1 mRNA (PMID 17585979)
- PPARA affects the reaction [[Clofibrate co-treated with Acetaminophen] affects the expression of OLR1 mRNA] (PMID 17585979)
- [Clofibrate co-treated with Acetaminophen] affects the expression of OR13C7B mRNA (PMID 17585979)
- PPARA affects the reaction [[Clofibrate co-treated with Acetaminophen] affects the expression of OR13C7B mRNA] (PMID 17585979)
- [Clofibrate co-treated with Acetaminophen] affects the expression of ORM1 mRNA (PMID 17585979)
- PPARA affects the reaction [[Clofibrate co-treated with Acetaminophen] affects the expression of ORM1 mRNA] (PMID 17585979)
- [Clofibrate co-treated with Acetaminophen] affects the expression of ORM2 mRNA (PMID 17585979)
- PPARA affects the reaction [[Clofibrate co-treated with Acetaminophen] affects the expression of ORM2 mRNA] (PMID 17585979)
- [Clofibrate co-treated with Acetaminophen] affects the expression of OS9 mRNA (PMID 17585979)
- PPARA affects the reaction [[Clofibrate co-treated with Acetaminophen] affects the expression of OS9 mRNA] (PMID 17585979)
- PANX1 gene mutant form inhibits the reaction [Acetaminophen results in increased expression of OSTC mRNA] (PMID 29246445)
- PANX1 gene mutant form inhibits the reaction [Acetaminophen results in decreased expression of OTC mRNA] (PMID 29246445)
- [Clofibrate co-treated with Acetaminophen] affects the expression of OTUD7B mRNA (PMID 17585979)
- PPARA affects the reaction [[Clofibrate co-treated with Acetaminophen] affects the expression of OTUD7B mRNA] (PMID 17585979)
- [Clofibrate co-treated with Acetaminophen] affects the expression of OTULINL mRNA (PMID 17585979)
- PPARA affects the reaction [[Clofibrate co-treated with Acetaminophen] affects the expression of OTULINL mRNA] (PMID 17585979)
- [Clofibrate co-treated with Acetaminophen] affects the expression of OXT mRNA (PMID 17585979)
- PPARA affects the reaction [[Clofibrate co-treated with Acetaminophen] affects the expression of OXT mRNA] (PMID 17585979)
- P2RX1 protein affects the reaction [Acetaminophen results in increased expression of TNF mRNA] (PMID 37046119)
- P2RX1 protein affects the reaction [Acetaminophen results in increased expression of TNF protein] (PMID 37046119)
- P2RX1 protein affects the susceptibility to Acetaminophen (PMID 37046119)
- vadimezan affects the reaction [P2RX1 protein affects the reaction [Acetaminophen results in increased expression of TNF mRNA]] (PMID 37046119)
- vadimezan affects the reaction [P2RX1 protein affects the reaction [Acetaminophen results in increased expression of TNF protein]] (PMID 37046119)
- vadimezan affects the reaction [P2RX1 protein affects the susceptibility to Acetaminophen] (PMID 37046119)
- [vadimezan affects the reaction [P2RX1 protein affects the susceptibility to Acetaminophen]] which affects the phosphorylation of RELA protein (PMID 37046119)
- [vadimezan affects the reaction [P2RX1 protein affects the susceptibility to Acetaminophen]] which affects the phosphorylation of STING1 protein (PMID 37046119)
- [vadimezan affects the reaction [P2RX1 protein affects the susceptibility to Acetaminophen]] which affects the phosphorylation of TBK1 protein (PMID 37046119)
- acetyl-aspartyl-glutamyl-valyl-aspartal inhibits the reaction [Acetaminophen results in increased expression of P4HB protein] (PMID 38042273)
- [Clofibrate co-treated with Acetaminophen] affects the expression of PAFAH2 mRNA (PMID 17585979)
- PPARA affects the reaction [[Clofibrate co-treated with Acetaminophen] affects the expression of PAFAH2 mRNA] (PMID 17585979)
- [Clofibrate co-treated with Acetaminophen] affects the expression of PAM mRNA (PMID 17585979)
- PPARA affects the reaction [[Clofibrate co-treated with Acetaminophen] affects the expression of PAM mRNA] (PMID 17585979)
- PANX1 gene mutant form affects the susceptibility to Acetaminophen (PMID 29246445)
- PANX1 gene mutant form inhibits the reaction [Acetaminophen results in decreased expression of PAPSS2 mRNA] (PMID 29246445)
- PANX1 gene mutant form inhibits the reaction [Acetaminophen results in decreased expression of PDK4 mRNA] (PMID 29246445)
- PANX1 gene mutant form inhibits the reaction [Acetaminophen results in decreased expression of PNPLA2 mRNA] (PMID 29246445)
